A human signalling or metabolic network element (an asterisk marks a variant)

Definition:
SopD2 -| RAB7

Steps:
Step 1: SopD2 (sopD2) inhibits RAB7 (RAB7A, RAB7B).

Perturbants:
* K23936 (SopD2)  sopD2; secreted effector protein SopD2

Genes:
* RAB7A; RAB7A, member RAS oncogene family (GeneID 7879)
* RAB7B; RAB7B, member RAS oncogene family (GeneID 338382)

Name of this network: Salmonella SopD2 to Rab7-regulated microtubule minus-end directed transport
KEGG network element N01296, Homo sapiens
Type: Pathogen

Network maps:
* Salmonella (nt06181)

Pathways:
* Salmonella infection (hsa05132)

Diseases:
* Salmonellosis (H00113)

References:
* D'Costa VM et al. Salmonella Disrupts Host Endocytic Trafficking by SopD2-Mediated Inhibition of Rab7. Cell Rep 12:1508-18 (2015) PMID:26299973
